Curated chemical-gene interactions, Comparative Toxicogenomics Database
Organism: Homo sapiens

The compound results in increased expression of mRNA:
- AURKB, CCNB1 (PMID 21472861)

Compound: Biphenyl Compounds (MeSH D001713)
